Organism: Homo sapiens

Regulation collected from pathway and interaction resources:
- UBE3C (Ubiquitin-protein ligase E3C) inhibits [this gene product] [HPRD, SIGNOR; PMID 12692129]
- FOXP3 (Forkhead box protein P3) regulates transcription of [this gene product] [HTRIdb; PMID 20554955]
- Binding partners, no direction known: CNOT3 [HPRD, Lit-BM-17, SIGNOR; PMID 12207886]

Intercellular roles and location: intracellular

Target: CAND2
Identifier: O75155
Protein name: Cullin-associated NEDD8-dissociated protein 2